Fibroblast growth factor receptors (FGFRs) are highly conserved transmembrane receptors consisting of three extracellular immunoglobulin-like (Ig-like) domains, a transmembrane helical region, and a cytoplasmic region with kinase activity
Fibroblast Growth Factor Receptor Signaling in Skin Cancers. Malgorzata Czyz. Cells. 2019 Jun;8(6):540. PMC6628025, Figure 1

Fibroblast growth factor receptors (FGFRs) are highly conserved transmembrane receptors consisting of three extracellular immunoglobulin-like (Ig-like) domains, a transmembrane helical region, and a cytoplasmic region with kinase activity. The fibroblast growth factor (FGF) ligand and its cofactor heparin sulfate proteoglycan (HSPG) bind to FGFR monomers, leading to dimerization and tyrosine cross-autophosphorylation of the cytoplasmic domain. This induces various signaling pathways, resulting in cellular proliferation, survival, migration, angiogenesis, and cell fate determination in embryogenesis and in response to microenvironmental signals, including therapeutics. FGF/FGFR signaling can be stimulated in a paracrine manner, mainly in physiological settings, or in an autocrine manner as demonstrated in various cancers. In melanoma, FGF/FGFR signaling is largely suppressed by mutation-driven enhanced activity of the RAS (Rat sarcoma oncogene)/BRAF (v-Raf murine sarcoma viral oncogene homolog B)/MEK (mitogen-activated protein kinase)/ERK (extracellular signal-regulated kinase) pathway (red framed). Melanoma cells that acquire the ability to secrete FGFs and stimulate FGFR in a paracrine or autocrine manner can contribute to angiogenesis and cell-fate decisions involving transitions between different phenotypes, including phenotypes resistant to targeted therapies (grey framed). Dab, dabrafenib; DUSP, dual-specificity phosphatase; FRS2, FGFR substrate 2; GAB1, GRB2-associated binding protein 1; GRB2, growth factor receptor protein 2; JAK, Janus kinase; PKC, protein kinase C; PLC-γ, phospholipase C gamma; SOS, son of sevenless; SEF, similar expression to FGF; SPRY, Sprouty; STAT, signal transducer and activator of transcription; Tra, trametinib; Vem, vemurafenib.

Text mining of the figure suggests these Homo sapiens genes: FRS2, GRB2, GAB1, TRA
